A human signalling or metabolic network element (an asterisk marks a variant)

## Definition
TEL-AML1 == (HDAC+SIN3A+NCOR1) =| (IL3,CSF2,MPO,DEFA3,ELANE,GZMB)

## Steps
(1) TEL-AML1 (RUNX1*) forms a complex with (HDAC+SIN3A+NCOR1) ((HDAC1, HDAC2)+SIN3A+NCOR1).
(2) (HDAC+SIN3A+NCOR1) represses expression of (IL3,CSF2,MPO,DEFA3,ELANE,GZMB).

## Variants
861v4 (TEL-AML1)  TEL-AML1 fusion

## Genes
RUNX1; runt related transcription factor 1 (GeneID 861)
HDAC1; histone deacetylase 1 (GeneID 3065)
HDAC2; histone deacetylase 2 (GeneID 3066)
SIN3A; SIN3 transcription regulator family member A (GeneID 25942)
NCOR1; nuclear receptor corepressor 1 (GeneID 9611)
IL3; interleukin 3 (GeneID 3562)
CSF2; colony stimulating factor 2 (GeneID 1437)
MPO; myeloperoxidase (GeneID 4353)
DEFA3; defensin alpha 3 (GeneID 1668)
ELANE; elastase, neutrophil expressed (GeneID 1991)
GZMB; granzyme B (GeneID 3002)

The network described above: TEL-AML1 fusion to transcriptional repression
KEGG network element N00118, Homo sapiens
Type: Variant

## Network maps
Transcription (cancer) (nt06240)

## Diseases
B-cell acute lymphoblastic leukemia (H00001)

## References
Zelent A et al. Role of the TEL-AML1 fusion gene in the molecular pathogenesis of childhood acute lymphoblastic leukaemia. Oncogene 23:4275-83 (2004) doi:10.1038/sj.onc.1207672
Sawinska M and Ladon D. Mechanism, detection and clinical significance of the reciprocal translocation t(12;21)(p12;q22) in the children suffering from acute lymphoblastic leukaemia. Leuk Res 28:35-42 (2004) doi:10.1016/S0145-2126(03)00160-7
Gunji H et al. TEL/AML1 shows dominant-negative effects over TEL as well as AML1. Biochem Biophys Res Commun 322:623-30 (2004) doi:10.1016/j.bbrc.2004.07.169
Lutterbach B and Hiebert SW. Role of the transcription factor AML-1 in acute leukemia and hematopoietic differentiation. Gene 245:223-35 (2000) doi:10.1016/S0378-1119(00)00014-7
